Reactions with no subsystem in an organism that the file does not name (part 1 of 3)
Subsystem of OptFlux repository model iMF721, a genome-scale metabolic model of an organism that the file does not name. It holds 397 reactions and 166 genes.

1. rxn12008, EC 2.5.1.-
   PPi + Farnesylfarnesylgeraniol <=> Isopentenyldiphosphate + all-trans-Heptaprenyl diphosphate  (cytosol)
   Genes: PSHAa2365

2. trans-hexaprenyltranstransferase, EC 2.5.1.30
   Isopentenyldiphosphate + all-trans-Hexaprenyl diphosphate <=> PPi + all-trans-Heptaprenyl diphosphate  (cytosol)
   Genes: (PSHAa2657) or (PSHAa2365)

3. PPTT, EC 2.5.1.33
   Isopentenyldiphosphate + pendp <=> PPi + all-trans-Hexaprenyl diphosphate  (cytosol)
   Genes: (PSHAa2657) or (PSHAa2365)

4. FACOAL170(ISO), EC 6.2.1.3
   ATP + CoA + H+ + fa11 => PPi + AMP + fa11coa  (cytosol)
   Genes: (PSHAa1394 and PSHAb0502) or (PSHAa2132 and PSHAa2134)

5. isoheptadecanoyl-1-acylglycerol-3-phosphate O-acyltransferase, EC 2.3.1.51
   fa11coa + 1-isoheptadecanoyl-sn-glycerol 3-phosphate => CoA + 1,2-diisoheptadecanoyl-sn-glycerol 3-phosphate  (cytosol)
   Genes: PSHAa2584

6. isoheptadecanoyl-Diacylglycerol kinase, EC 2.7.1.107
   ATP + 1,2-Diisoheptadecanoyl-sn-glycerol <=> ADP + 1,2-diisoheptadecanoyl-sn-glycerol 3-phosphate  (cytosol)
   Genes: (PSHAa2773) or (PSHAa2786)

7. isoheptadecanoyl-phosphatidate cytidylyltransferase, EC 2.7.7.41
   CTP + 1,2-diisoheptadecanoyl-sn-glycerol 3-phosphate <=> PPi + CDP-1,2-diisoheptadecanoylglycerol  (cytosol)
   Genes: PSHAa2031

8. isoheptadecanoyl-CDPdiacylglycerol:sn-glycerol-3-phosphate 3-phosphatidyltransferase, EC 2.7.8.5
   Glycerol-3-phosphate + CDP-1,2-diisoheptadecanoylglycerol <=> CMP + Diisoheptadecanoylphosphatidylglycerophosphate  (cytosol)
   Genes: PSHAb0226 and PSHAa1914

9. isoheptadecanoyl-Phosphatidylglycerophosphate phosphohydrolase, EC 3.1.3.27
   H2O + Diisoheptadecanoylphosphatidylglycerophosphate => Phosphate + H+ + Diisoheptadecanoylphosphatidylglycerol  (cytosol)
   Genes: PSHAa2368

10. isoheptadecanoyl-cardiolipin synthase
   2 Diisoheptadecanoylphosphatidylglycerol <=> Glycerol + Isoheptadecanoylcardiolipin (B. subtilis)  (cytosol)
   Genes: PSHAa1313

11. isohexadecanoyl-cardiolipin synthase
   2 Diisohexadecanoylphosphatidylglycerol <=> Glycerol + Isohexadecanoylcardiolipin (B. subtilis)  (cytosol)
   Genes: PSHAa1313

12. isopentadecanoyl-cardiolipin synthase
   2 Diisopentadecanoylphosphatidylglycerol <=> Glycerol + Isopentadecanoylcardiolipin (B. subtilis)  (cytosol)
   Genes: PSHAa1313

13. isotetradecanoyl-cardiolipin synthase
   2 Diisotetradecanoylphosphatidylglycerol <=> Glycerol + Isotetradecanoylcardiolipin (B. subtilis)  (cytosol)
   Genes: PSHAa1313

14. palmitoyl-cardiolipin synthase
   2 Phosphatidylglycerol dihexadecanoyl <=> Glycerol + Palmitoylcardiolipin (B. subtilis)  (cytosol)
   Genes: PSHAa1313

15. Glycerophosphodiester phosphodiesterase (Glycerophosphoglycerol), EC 3.1.4.46
   H2O + Glycerophosphoglycerol <=> Glycerol-3-phosphate + Glycerol  (cytosol)
   Genes: (PSHAa2483) or (PSHAa2187)

16. Lysophospholipase L1 (2-acylglycerophosphotidate, n-C16:1) (periplasm), EC 3.1.1.5
   H2O + 1-hexadec-9-enoyl-sn-glycerol 3-phosphate <=> H+ + Glycerol-3-phosphate + hexadecenoate  (cytosol)
   Genes: (PSHAa0373) or (PSHAa0051)

17. Lysophospholipase L2 (2-acylglycerophosphotidate, n-C18:1), EC 3.1.1.5
   H2O + 2-octadec-11-enoyl-sn-glycerol 3-phosphate <=> H+ + Glycerol-3-phosphate + octadecenoate  (cytosol)
   Genes: (PSHAa0373) or (PSHAa0051)

18. Phosphatidylglycerol synthase (n-C18:0), EC 2.7.8.5
   Glycerol-3-phosphate + CDP-1,2-dioctadecanoylglycerol <=> CMP + Phosphatidylglycerophosphate dioctadecanoyl  (cytosol)
   Genes: PSHAb0226 and PSHAa1914

19. phosphatidylglycerol phosphate phosphatase (n-C18:0), EC 3.1.3.27
   H2O + Phosphatidylglycerophosphate dioctadecanoyl => Phosphate + H+ + Phosphatidylglycerol dioctadecanoyl  (cytosol)
   Genes: PSHAa2368

20. Phospholipase A2 (phosphatidylglycerol, n-C18:0) (periplasm), EC 3.1.1.4
   H2O + Phosphatidylglycerol dioctadecanoyl <=> H+ + ocdca + 1-Acyl-sn-glycero-3-phosphoglycerol octadecanoyl  (cytosol)
   Genes: PSHAa0175

21. Phospholipase A2 (phosphatidate, n-C18:0) (periplasm), EC 3.1.1.4
   H2O + 1,2-dioctadecanoyl-sn-glycerol 3-phosphate <=> H+ + ocdca + 1-octadecanoyl-sn-glycerol 3-phosphate  (cytosol)
   Genes: PSHAa0175

22. Phospholipase A1 (phosphatidate, n-C18:0) (periplasm), EC 3.1.1.32
   H2O + 1,2-dioctadecanoyl-sn-glycerol 3-phosphate <=> H+ + ocdca + 2-octadecanoyl-sn-glycerol 3-phosphate  (cytosol)
   Genes: PSHAa0175

23. Phospholipase A1 (phosphatidylglycerol, n-C18:0) (periplasm), EC 3.1.1.32
   H2O + Phosphatidylglycerol dioctadecanoyl <=> H+ + ocdca + 2-Acyl-sn-glycero-3-phosphoglycerol octadecanoyl  (cytosol)
   Genes: PSHAa0175

24. Lysophospholipase L2 (2-acylglycerophosphotidate, n-C18:0), EC 3.1.1.5
   H2O + 2-octadecanoyl-sn-glycerol 3-phosphate <=> H+ + Glycerol-3-phosphate + ocdca  (cytosol)
   Genes: (PSHAa0373) or (PSHAa0051)

25. glycerol-3-phosphate acyltransferase (C14:0), EC 2.3.1.15
   Glycerol-3-phosphate + Myristoyl-ACP => ACP + 1-tetradecanoyl-sn-glycerol 3-phosphate  (cytosol)
   Genes: (PSHAa1810 and PSHAa2303) or (PSHAa0142)

26. 2-methylpropionyl-CoA:[acyl-carrier-protein] transferase, EC 2.3.1.0
   Isobutyryl-CoA + ACP <=> CoA + isobutyryl-ACP  (cytosol)
   Genes: PSHAa1809

27. 2-methylpropionyl-ACP:malonyl-[acyl-carrier-protein] C-acyltransferase (decarboxylating), EC 2.3.1.0
   H+ + Malonyl-acyl-carrierprotein- + isobutyryl-ACP => CO2 + ACP + 4-methyl-3-oxo-pentanoyl-ACP  (cytosol)
   Genes: (PSHAa1806 and PSHAb0304) or (PSHAb0304 and PSHAa1382)

28. 3-methylbutanoyl-CoA:[acyl-carrier-protein] transferase, EC 2.3.1.0
   Isovaleryl-CoA + ACP <=> CoA + isovaleryl-ACP  (cytosol)
   Genes: PSHAa1809

29. 3-methylbutanoyl-ACP:malonyl-[acyl-carrier-protein] C-acyltransferase (decarboxylating), EC 2.3.1.0
   H+ + Malonyl-acyl-carrierprotein- + isovaleryl-ACP => CO2 + ACP + 5-methyl-3-oxo-hexanoyl-ACP  (cytosol)
   Genes: (PSHAa1806 and PSHAb0304) or (PSHAb0304 and PSHAa1382)

30. 14-methyl-pentadecanoyl-ACP:[acyl-carrier-protein] transferase, EC 2.3.1.0
   CoA + 14-methyl-pentadecanoyl-ACP <=> fa6coa + ACP  (cytosol)
   Genes: PSHAa1809

31. isohexadecanoyl-1-acylglycerol-3-phosphate O-acyltransferase, EC 2.3.1.51
   fa6coa + 1-isohexadecanoyl-sn-glycerol 3-phosphate => CoA + 1,2-diisohexadecanoyl-sn-glycerol 3-phosphate  (cytosol)
   Genes: PSHAa2584

32. isohexadecanoyl-phosphatidate cytidylyltransferase, EC 2.7.7.41
   CTP + 1,2-diisohexadecanoyl-sn-glycerol 3-phosphate <=> PPi + CDP-1,2-diisohexadecanoylglycerol  (cytosol)
   Genes: PSHAa2031

33. isohexadecanoyl-CDPdiacylglycerol:sn-glycerol-3-phosphate 3-phosphatidyltransferase, EC 2.7.8.5
   Glycerol-3-phosphate + CDP-1,2-diisohexadecanoylglycerol <=> CMP + Diisohexadecanoylphosphatidylglycerophosphate  (cytosol)
   Genes: PSHAb0226 and PSHAa1914

34. isohexadecanoyl-Phosphatidylglycerophosphate phosphohydrolase, EC 3.1.3.27
   H2O + Diisohexadecanoylphosphatidylglycerophosphate => Phosphate + H+ + Diisohexadecanoylphosphatidylglycerol  (cytosol)
   Genes: PSHAa2368

35. isohexadecanoyl-CDPdiacylglycerol-serine O-phosphatidyltransferase, EC 2.7.8.8
   L-Serine + CDP-1,2-diisohexadecanoylglycerol => CMP + H+ + Diisohexadecanoylphosphatidylserine  (cytosol)
   Genes: PSHAa1719

36. isohexadecanoyl-phosphatidylserine decarboxylase, EC 4.1.1.65
   2 H+ + Diisohexadecanoylphosphatidylserine <=> CO2 + Diisohexadecanoylphosphatidylethanolamine  (cytosol)
   Genes: PSHAa0486

37. isohexadecanoyl-Diacylglycerol kinase, EC 2.7.1.107
   ATP + 1,2-Diisohexadecanoyl-sn-glycerol <=> ADP + 1,2-diisohexadecanoyl-sn-glycerol 3-phosphate  (cytosol)
   Genes: (PSHAa2773) or (PSHAa2786)

38. isohexadecanoyl-glycerol-3-phosphate O-acyltransferase, EC 2.3.1.15
   Glycerol-3-phosphate + fa6coa => CoA + 1-isohexadecanoyl-sn-glycerol 3-phosphate  (cytosol)
   Genes: (PSHAa1810 and PSHAa2303) or (PSHAa0142)

39. 12-methyl-tridecanoyl-ACP:[acyl-carrier-protein] transferase, EC 2.3.1.0
   CoA + 12-methyl-tridecanoyl-ACP <=> fa1coa + ACP  (cytosol)
   Genes: PSHAa1809

40. isotetradecanoyl-glycerol-3-phosphate O-acyltransferase, EC 2.3.1.15
   Glycerol-3-phosphate + fa1coa => CoA + 1-isotetradecanoyl-sn-glycerol 3-phosphate  (cytosol)
   Genes: (PSHAa1810 and PSHAa2303) or (PSHAa0142)

41. isotetradecanoyl-1-acylglycerol-3-phosphate O-acyltransferase, EC 2.3.1.51
   fa1coa + 1-isotetradecanoyl-sn-glycerol 3-phosphate => CoA + 1,2-diisotetradecanoyl-sn-glycerol 3-phosphate  (cytosol)
   Genes: PSHAa2584

42. isotetradecanoyl-phosphatidate cytidylyltransferase, EC 2.7.7.41
   CTP + 1,2-diisotetradecanoyl-sn-glycerol 3-phosphate <=> PPi + CDP-1,2-diisotetradecanoylglycerol  (cytosol)
   Genes: PSHAa2031

43. isotetradecanoyl-CDPdiacylglycerol:sn-glycerol-3-phosphate 3-phosphatidyltransferase, EC 2.7.8.5
   Glycerol-3-phosphate + CDP-1,2-diisotetradecanoylglycerol <=> CMP + Diisotetradecanoylphosphatidylglycerophosphate  (cytosol)
   Genes: PSHAb0226 and PSHAa1914

44. isotetradecanoyl-Phosphatidylglycerophosphate phosphohydrolase, EC 3.1.3.27
   H2O + Diisotetradecanoylphosphatidylglycerophosphate => Phosphate + H+ + Diisotetradecanoylphosphatidylglycerol  (cytosol)
   Genes: PSHAa2368

45. isotetradecanoyl-CDPdiacylglycerol-serine O-phosphatidyltransferase, EC 2.7.8.8
   L-Serine + CDP-1,2-diisotetradecanoylglycerol => CMP + H+ + Diisotetradecanoylphosphatidylserine  (cytosol)
   Genes: PSHAa1719

46. isotetradecanoyl-phosphatidylserine decarboxylase, EC 4.1.1.65
   2 H+ + Diisotetradecanoylphosphatidylserine <=> CO2 + Diisotetradecanoylphosphatidylethanolamine  (cytosol)
   Genes: PSHAa0486

47. 13-methyl-tetra-decanoyl-ACP:[acyl-carrier-protein] transferase, EC 2.3.1.0
   CoA + 13-methyl-tetra-decanoyl-ACP <=> fa3coa + ACP  (cytosol)
   Genes: PSHAa1809

48. isopentadecanoyl-1-acylglycerol-3-phosphate O-acyltransferase, EC 2.3.1.51
   fa3coa + 1-isopentadecanoyl-sn-glycerol 3-phosphate => CoA + 1,2-diisopentadecanoyl-sn-glycerol 3-phosphate  (cytosol)
   Genes: PSHAa2584

49. isopentadecanoyl-phosphatidate cytidylyltransferase, EC 2.7.7.41
   CTP + 1,2-diisopentadecanoyl-sn-glycerol 3-phosphate <=> PPi + CDP-1,2-diisopentadecanoylglycerol  (cytosol)
   Genes: PSHAa2031

50. isopentadecanoyl-CDPdiacylglycerol:sn-glycerol-3-phosphate 3-phosphatidyltransferase, EC 2.7.8.5
   Glycerol-3-phosphate + CDP-1,2-diisopentadecanoylglycerol <=> CMP + Diisopentadecanoylphosphatidylglycerophosphate  (cytosol)
   Genes: PSHAb0226 and PSHAa1914

51. isopentadecanoyl-Phosphatidylglycerophosphate phosphohydrolase, EC 3.1.3.27
   H2O + Diisopentadecanoylphosphatidylglycerophosphate => Phosphate + H+ + Diisopentadecanoylphosphatidylglycerol  (cytosol)
   Genes: PSHAa2368

52. isopentadecanoyl-CDPdiacylglycerol-serine O-phosphatidyltransferase, EC 2.7.8.8
   L-Serine + CDP-1,2-diisopentadecanoylglycerol => CMP + H+ + Diisopentadecanoylphosphatidylserine  (cytosol)
   Genes: PSHAa1719

53. isopentadecanoyl-phosphatidylserine decarboxylase, EC 4.1.1.65
   2 H+ + Diisopentadecanoylphosphatidylserine <=> CO2 + Diisopentadecanoylphosphatidylethanolamine  (cytosol)
   Genes: PSHAa0486

54. isopentadecanoyl-Diacylglycerol kinase, EC 2.7.1.107
   ATP + 1,2-Diisopentadecanoyl-sn-glycerol <=> ADP + 1,2-diisopentadecanoyl-sn-glycerol 3-phosphate  (cytosol)
   Genes: (PSHAa2773) or (PSHAa2786)

55. isopentadecanoyl-glycerol-3-phosphate O-acyltransferase, EC 2.3.1.15
   Glycerol-3-phosphate + fa3coa => CoA + 1-isopentadecanoyl-sn-glycerol 3-phosphate  (cytosol)
   Genes: (PSHAa1810 and PSHAa2303) or (PSHAa0142)

56. 12-methyl-tetra-decanoyl-ACP:[acyl-carrier-protein] transferase, EC 2.3.1.0
   CoA + 12-methyl-tetra-decanoyl-ACP <=> fa4coa + ACP  (cytosol)
   Genes: PSHAa1809

57. anteisopentadecanoyl-glycerol-3-phosphate O-acyltransferase, EC 2.3.1.15
   Glycerol-3-phosphate + fa4coa => CoA + 1-anteisopentadecanoyl-sn-glycerol 3-phosphate  (cytosol)
   Genes: (PSHAa1810 and PSHAa2303) or (PSHAa0142)

58. anteisopentadecanoyl-1-acylglycerol-3-phosphate O-acyltransferase, EC 2.3.1.51
   fa4coa + 1-anteisopentadecanoyl-sn-glycerol 3-phosphate => CoA + 1,2-dianteisopentadecanoyl-sn-glycerol 3-phosphate  (cytosol)
   Genes: PSHAa2584

59. anteisopentadecanoyl-Diacylglycerol kinase, EC 2.7.1.107
   ATP + 1,2-Dianteisopentadecanoyl-sn-glycerol <=> ADP + 1,2-dianteisopentadecanoyl-sn-glycerol 3-phosphate  (cytosol)
   Genes: (PSHAa2773) or (PSHAa2786)

60. anteisopentadecanoyl-phosphatidate cytidylyltransferase, EC 2.7.7.41
   CTP + 1,2-dianteisopentadecanoyl-sn-glycerol 3-phosphate <=> PPi + CDP-1,2-dianteisopentadecanoylglycerol  (cytosol)
   Genes: PSHAa2031

61. anteisopentadecanoyl-CDPdiacylglycerol-serine O-phosphatidyltransferase, EC 2.7.8.8
   L-Serine + CDP-1,2-dianteisopentadecanoylglycerol => CMP + H+ + Dianteisopentadecanoylphosphatidylserine  (cytosol)
   Genes: PSHAa1719

62. anteisopentadecanoyl-phosphatidylserine decarboxylase, EC 4.1.1.65
   2 H+ + Dianteisopentadecanoylphosphatidylserine <=> CO2 + Dianteisopentadecanoylphosphatidylethanolamine  (cytosol)
   Genes: PSHAa0486

63. anteisopentadecanoyl-CDPdiacylglycerol:sn-glycerol-3-phosphate 3-phosphatidyltransferase, EC 2.7.8.5
   Glycerol-3-phosphate + CDP-1,2-dianteisopentadecanoylglycerol <=> CMP + Dianteisopentadecanoylphosphatidylglycerophosphate  (cytosol)
   Genes: PSHAb0226 and PSHAa1914

64. anteisopentadecanoyl-Phosphatidylglycerophosphate phosphohydrolase, EC 3.1.3.27
   H2O + Dianteisopentadecanoylphosphatidylglycerophosphate => Phosphate + H+ + Dianteisopentadecanoylphosphatidylglycerol  (cytosol)
   Genes: PSHAa2368

65. anteisopentadecanoyl-cardiolipin synthase
   2 Dianteisopentadecanoylphosphatidylglycerol <=> Glycerol + Anteisopentadecanoylcardiolipin (B. subtilis)  (cytosol)
   Genes: PSHAa1313

66. anteisoheptadecanoyl-cardiolipin synthase
   2 Dianteisoheptadecanoylphosphatidylglycerol <=> Glycerol + Anteisoheptadecanoylcardiolipin (B. subtilis)  (cytosol)
   Genes: PSHAa1313

67. stearoyl-cardiolipin synthase
   2 Phosphatidylglycerol dioctadecanoyl <=> Glycerol + Stearoylcardiolipin (B. subtilis)  (cytosol)
   Genes: PSHAa1313

68. myristoyl-cardiolipin synthase
   2 Phosphatidylglycerol ditetradecanoyl <=> Glycerol + Myristoylcardiolipin (B. subtilis)  (cytosol)
   Genes: PSHAa1313

69. 2-methylbutanoyl-CoA:[acyl-carrier-protein] transferase, EC 2.3.1.0
   2-Methylbutyryl-CoA + ACP <=> CoA + 2-methylbutyryl-ACP  (cytosol)
   Genes: PSHAa1809

70. 4-methyl-3-oxo-hexanoyl-ACP:malonyl-[acyl-carrier-protein] C-acyltransferase (decarboxylating), EC 2.3.1.0
   H+ + Malonyl-acyl-carrierprotein- + 2-methylbutyryl-ACP => CO2 + ACP + 4-methyl-3-oxo-hexanoyl-ACP  (cytosol)
   Genes: (PSHAa1806 and PSHAb0304) or (PSHAb0304 and PSHAa1382)

71. tetradecanoyl-ACP:[acyl-carrier-protein] transferase, EC 2.3.1.1
   CoA + Myristoyl-ACP <=> Myristoyl-CoA + ACP  (cytosol)
   Genes: PSHAa1809

72. myristoyl-glycerol-3-phosphate O-acyltransferase, EC 2.3.1.15
   Glycerol-3-phosphate + Myristoyl-CoA => CoA + 1-tetradecanoyl-sn-glycerol 3-phosphate  (cytosol)
   Genes: (PSHAa1810 and PSHAa2303) or (PSHAa0142)

73. Phospholipase A2 (phosphatidate, n-C14:0) (periplasm), EC 3.1.1.4
   H2O + 1,2-ditetradecanoyl-sn-glycerol 3-phosphate <=> H+ + Myristic acid + 1-tetradecanoyl-sn-glycerol 3-phosphate  (cytosol)
   Genes: PSHAa0175

74. Lysophospholipase L2 (2-acylglycerophosphotidate, n-C14:0), EC 3.1.1.5
   H2O + 2-tetradecanoyl-sn-glycerol 3-phosphate <=> H+ + Glycerol-3-phosphate + Myristic acid  (cytosol)
   Genes: (PSHAa0373) or (PSHAa0051)

75. Phosphatidylglycerol synthase (n-C12:0), EC 2.7.8.5
   Glycerol-3-phosphate + CDP-1,2-didodecanoylglycerol <=> CMP + Phosphatidylglycerophosphate didodecanoyl  (cytosol)
   Genes: PSHAb0226 and PSHAa1914

76. phosphatidylglycerol phosphate phosphatase (n-C14:0), EC 3.1.3.27
   H2O + Phosphatidylglycerophosphate didodecanoyl => Phosphate + H+ + Phosphatidylglycerol didodecanoyl  (cytosol)
   Genes: PSHAa2368

77. Phospholipase A1 (phosphatidylglycerol, n-C12:0) (periplasm), EC 3.1.1.32
   H2O + Phosphatidylglycerol didodecanoyl <=> H+ + ddca + 2-Acyl-sn-glycero-3-phosphoglycerol dodecanoyl  (cytosol)
   Genes: PSHAa0175

78. Phospholipase A1 (phosphatidylethanolamine, n-C12:0) (periplasm), EC 3.1.1.32
   H2O + phosphatidylethanolamine didodecanoyl <=> H+ + ddca + 2-Acyl-sn-glycero-3-phosphoethanolamine dodecanoyl  (cytosol)
   Genes: PSHAa0175

79. Lysophospholipase L1 (2-acylglycerophosphoglycerol, n-C12:0) (periplasm), EC 3.1.1.5
   H2O + 1-Acyl-sn-glycero-3-phosphoglycerol dodecanoyl <=> H+ + ddca + Glycerophosphoglycerol  (cytosol)
   Genes: (PSHAa0373) or (PSHAa0051)

80. Lysophospholipase L1 (2-acylglycerophosphoethanolamine, n-C12:0) (periplasm), EC 3.1.1.5
   H2O + 1-Acyl-sn-glycero-3-phosphoethanolamine dodecanoyl <=> H+ + Glycerophosphoethanolamine + ddca  (cytosol)
   Genes: (PSHAa0373) or (PSHAa0051)

81. Lysophospholipase L2 (2-acylglycerophosphoethanolamine, n-C16:1), EC 3.1.1.5
   H2O + 2-Acyl-sn-glycero-3-phosphoethanolamine hexadec-9-enoyl <=> H+ + Glycerophosphoethanolamine + hexadecenoate  (cytosol)
   Genes: (PSHAa0373) or (PSHAa0051)

82. Lysophospholipase L1 (2-acylglycerophosphoethanolamine, n-C16:1) (periplasm), EC 3.1.1.5
   H2O + 1-Acyl-sn-glycero-3-phosphoethanolamine hexadec-9-enoyl <=> H+ + Glycerophosphoethanolamine + hexadecenoate  (cytosol)
   Genes: (PSHAa0373) or (PSHAa0051)

83. Lysophospholipase L1 (2-acylglycerophosphoethanolamine, n-C18:1) (periplasm), EC 3.1.1.5
   H2O + L-2-Lysophosphatidylethanolamine <=> H+ + Glycerophosphoethanolamine + octadecenoate  (cytosol)
   Genes: (PSHAa0373) or (PSHAa0051)

84. Lysophospholipase L2 (2-acylglycerophosphoethanolamine, n-C18:1), EC 3.1.1.5
   H2O + 2-Acyl-sn-glycero-3-phosphoethanolamine octadec-11-enoyl <=> H+ + Glycerophosphoethanolamine + octadecenoate  (cytosol)
   Genes: (PSHAa0373) or (PSHAa0051)

85. Lysophospholipase L1 (2-acylglycerophosphoethanolamine, n-C14:1) (periplasm), EC 3.1.1.5
   H2O + 1-Acyl-sn-glycero-3-phosphoethanolamine tetradec-7-enoyl <=> H+ + Glycerophosphoethanolamine + tetradecenoate  (cytosol)
   Genes: (PSHAa0373) or (PSHAa0051)

86. Lysophospholipase L2 (2-acylglycerophosphoethanolamine, n-C14:1), EC 3.1.1.5
   H2O + 2-Acyl-sn-glycero-3-phosphoethanolamine tetradec-7-enoyl <=> H+ + Glycerophosphoethanolamine + tetradecenoate  (cytosol)
   Genes: (PSHAa0373) or (PSHAa0051)

87. Lysophospholipase L1 (2-acylglycerophosphoethanolamine, n-C16:0) (periplasm), EC 3.1.1.5
   H2O + 1-Acyl-sn-glycero-3-phosphoethanolamine hexadecanoyl <=> H+ + Palmitate + Glycerophosphoethanolamine  (cytosol)
   Genes: (PSHAa0373) or (PSHAa0051)

88. Phospholipase A1 (phosphatidylglycerol, n-C16:0) (periplasm), EC 3.1.1.32
   H2O + Phosphatidylglycerol dihexadecanoyl <=> H+ + Palmitate + 2-Acyl-sn-glycero-3-phosphoglycerol hexadecanoyl  (cytosol)
   Genes: PSHAa0175

89. Lysophospholipase L1 (2-acylglycerophosphoglycerol, n-C16:0) (periplasm), EC 3.1.1.5
   H2O + 1-Acyl-sn-glycero-3-phosphoglycerol hexadecanoyl <=> H+ + Palmitate + Glycerophosphoglycerol  (cytosol)
   Genes: (PSHAa0373) or (PSHAa0051)

90. Phospholipase A2 (phosphatidylglycerol, n-C16:0) (periplasm), EC 3.1.1.4
   H2O + Phosphatidylglycerol dihexadecanoyl <=> H+ + Palmitate + 1-Acyl-sn-glycero-3-phosphoglycerol hexadecanoyl  (cytosol)
   Genes: PSHAa0175

91. Phospholipase A2 (phosphatidate, n-C16:0) (periplasm), EC 3.1.1.4
   H2O + 1,2-dihexadecanoyl-sn-glycerol 3-phosphate <=> H+ + Palmitate + 1-hexadecanoyl-sn-glycerol 3-phosphate  (cytosol)
   Genes: PSHAa0175

92. Phospholipase A2 (phosphatidylethanolamine, n-C16:0) (periplasm), EC 3.1.1.4
   H2O + phosphatidylethanolamine dihexadecanoyl <=> H+ + Palmitate + 1-Acyl-sn-glycero-3-phosphoethanolamine hexadecanoyl  (cytosol)
   Genes: PSHAa0175

93. Lysophospholipase L2 (2-acylglycerophosphotidate, n-C16:0), EC 3.1.1.5
   H2O + 2-hexadecanoyl-sn-glycerol 3-phosphate <=> H+ + Glycerol-3-phosphate + Palmitate  (cytosol)
   Genes: (PSHAa0373) or (PSHAa0051)

94. anteisoheptadecanoyl-glycerol-3-phosphate O-acyltransferase, EC 2.3.1.15
   Glycerol-3-phosphate + fa12coa => CoA + 1-anteisoheptadecanoyl-sn-glycerol 3-phosphate  (cytosol)
   Genes: (PSHAa1810 and PSHAa2303) or (PSHAa0142)

95. anteisoheptadecanoyl-1-acylglycerol-3-phosphate O-acyltransferase, EC 2.3.1.51
   fa12coa + 1-anteisoheptadecanoyl-sn-glycerol 3-phosphate => CoA + 1,2-dianteisoheptadecanoyl-sn-glycerol 3-phosphate  (cytosol)
   Genes: PSHAa2584

96. anteisoheptadecanoyl-phosphatidate cytidylyltransferase, EC 2.7.7.41
   CTP + 1,2-dianteisoheptadecanoyl-sn-glycerol 3-phosphate <=> PPi + CDP-1,2-dianteisoheptadecanoylglycerol  (cytosol)
   Genes: PSHAa2031

97. anteisoheptadecanoyl-CDPdiacylglycerol-serine O-phosphatidyltransferase, EC 2.7.8.8
   L-Serine + CDP-1,2-dianteisoheptadecanoylglycerol => CMP + H+ + Dianteisoheptadecanoylphosphatidylserine  (cytosol)
   Genes: PSHAa1719

98. anteisoheptadecanoyl-phosphatidylserine decarboxylase, EC 4.1.1.65
   2 H+ + Dianteisoheptadecanoylphosphatidylserine <=> CO2 + Dianteisoheptadecanoylphosphatidylethanolamine  (cytosol)
   Genes: PSHAa0486

99. anteisoheptadecanoyl-CDPdiacylglycerol:sn-glycerol-3-phosphate 3-phosphatidyltransferase, EC 2.7.8.5
   Glycerol-3-phosphate + CDP-1,2-dianteisoheptadecanoylglycerol <=> CMP + Dianteisoheptadecanoylphosphatidylglycerophosphate  (cytosol)
   Genes: PSHAb0226 and PSHAa1914

100. anteisoheptadecanoyl-Phosphatidylglycerophosphate phosphohydrolase, EC 3.1.3.27
   H2O + Dianteisoheptadecanoylphosphatidylglycerophosphate => Phosphate + H+ + Dianteisoheptadecanoylphosphatidylglycerol  (cytosol)
   Genes: PSHAa2368

101. anteisoheptadecanoyl-Diacylglycerol kinase, EC 2.7.1.107
   ATP + 1,2-Dianteisoheptadecanoyl-sn-glycerol <=> ADP + 1,2-dianteisoheptadecanoyl-sn-glycerol 3-phosphate  (cytosol)
   Genes: (PSHAa2773) or (PSHAa2786)

102. Lysophospholipase L1 (2-acylglycerophosphotidate, n-C12:0) (periplasm), EC 3.1.1.5
   H2O + 1-dodecanoyl-sn-glycerol 3-phosphate <=> H+ + Glycerol-3-phosphate + ddca  (cytosol)
   Genes: (PSHAa0373) or (PSHAa0051)

103. glycerol-3-phosphate acyltransferase (C16:0), EC 2.3.1.15
   Glycerol-3-phosphate + Palmitoyl-ACP => ACP + 1-hexadecanoyl-sn-glycerol 3-phosphate  (cytosol)
   Genes: (PSHAa1810 and PSHAa2303) or (PSHAa0142)

104. 14-methyl-hexa-decanoyl-ACP:[acyl-carrier-protein] transferase, EC 2.3.1.0
   CoA + 14-methyl-hexa-decanoyl-ACP <=> fa12coa + ACP  (cytosol)
   Genes: PSHAa1809

105. 15-methyl-hexa-decanoyl-ACP:[acyl-carrier-protein] transferase, EC 2.3.1.0
   CoA + 15-methyl-hexa-decanoyl-ACP <=> fa11coa + ACP  (cytosol)
   Genes: PSHAa1809

106. isoheptadecanoyl-glycerol-3-phosphate O-acyltransferase, EC 2.3.1.15
   Glycerol-3-phosphate + fa11coa => CoA + 1-isoheptadecanoyl-sn-glycerol 3-phosphate  (cytosol)
   Genes: (PSHAa1810 and PSHAa2303) or (PSHAa0142)

107. stearyl-ACP:[acyl-carrier-protein] transferase, EC 2.3.1.3
   CoA + Octodecanoyl-ACP <=> strcoa + ACP  (cytosol)
   Genes: PSHAa1809

108. stearoyl-1-acylglycerol-3-phosphate O-acyltransferase, EC 2.3.1.51
   strcoa + 1-octadecanoyl-sn-glycerol 3-phosphate => CoA + 1,2-dioctadecanoyl-sn-glycerol 3-phosphate  (cytosol)
   Genes: PSHAa2584

109. CDP-diacylglycerol synthetase (n-C18:0), EC 2.7.7.41
   CTP + 1,2-dioctadecanoyl-sn-glycerol 3-phosphate <=> PPi + CDP-1,2-dioctadecanoylglycerol  (cytosol)
   Genes: PSHAa2031

110. Phosphatidylserine syntase (n-C18:0), EC 2.7.8.8
   L-Serine + CDP-1,2-dioctadecanoylglycerol => CMP + H+ + phosphatidylserine dioctadecanoyl  (cytosol)
   Genes: PSHAa1719

111. Phosphatidylserine decarboxylase (n-C18:0), EC 4.1.1.65
   2 H+ + phosphatidylserine dioctadecanoyl <=> CO2 + phosphatidylethanolamine dioctadecanoyl  (cytosol)
   Genes: PSHAa0486

112. Phospholipase A1 (phosphatidylethanolamine, n-C18:0) (periplasm), EC 3.1.1.32
   H2O + phosphatidylethanolamine dioctadecanoyl <=> H+ + ocdca + 2-Acyl-sn-glycero-3-phosphoethanolamine (n-C18:0)  (cytosol)
   Genes: PSHAa0175

113. Lysophospholipase L1 (2-acylglycerophosphotidate, n-C18:0) (periplasm), EC 3.1.1.5
   H2O + 1-octadecanoyl-sn-glycerol 3-phosphate <=> H+ + Glycerol-3-phosphate + ocdca  (cytosol)
   Genes: (PSHAa0373) or (PSHAa0051)

114. Phosphatidylglycerol synthase (n-C16:0), EC 2.7.8.5
   Glycerol-3-phosphate + CDP-1,2-dihexadecanoylglycerol <=> CMP + Phosphatidylglycerophosphate dihexadecanoyl  (cytosol)
   Genes: PSHAb0226 and PSHAa1914

115. phosphatidylglycerol phosphate phosphatase (n-C16:0), EC 3.1.3.27
   H2O + Phosphatidylglycerophosphate dihexadecanoyl => Phosphate + H+ + Phosphatidylglycerol dihexadecanoyl  (cytosol)
   Genes: PSHAa2368

116. glycerol-3-phosphate acyltransferase (C14:1), EC 2.3.1.15
   Glycerol-3-phosphate + Tetradecenoyl-ACP => ACP + 1-tetradec-7-enoyl-sn-glycerol 3-phosphate  (cytosol)
   Genes: (PSHAa1810 and PSHAa2303) or (PSHAa0142)

117. Phospholipase A2 (phosphatidate, n-C14:1) (periplasm), EC 3.1.1.4
   H2O + 1,2-ditetradec-7-enoyl-sn-glycerol 3-phosphate <=> H+ + tetradecenoate + 1-tetradec-7-enoyl-sn-glycerol 3-phosphate  (cytosol)
   Genes: PSHAa0175

118. Phospholipase A1 (phosphatidate, n-C14:1) (periplasm), EC 3.1.1.32
   H2O + 1,2-ditetradec-7-enoyl-sn-glycerol 3-phosphate <=> H+ + tetradecenoate + 2-tetradec-7-enoyl-sn-glycerol 3-phosphate  (cytosol)
   Genes: PSHAa0175

119. Phospholipase A1 (phosphatidylethanolamine, n-C14:1) (periplasm), EC 3.1.1.32
   H2O + phosphatidylethanolamine ditetradec-7-enoyl <=> H+ + tetradecenoate + 2-Acyl-sn-glycero-3-phosphoethanolamine tetradec-7-enoyl  (cytosol)
   Genes: PSHAa0175

120. Lysophospholipase L2 (2-acylglycerophosphoglycerol, n-C14:1), EC 3.1.1.5
   H2O + 2-Acyl-sn-glycero-3-phosphoglycerol tetradec-7-enoyl <=> H+ + Glycerophosphoglycerol + tetradecenoate  (cytosol)
   Genes: (PSHAa0373) or (PSHAa0051)

121. Lysophospholipase L2 (2-acylglycerophosphoglycerol, n-C18:1), EC 3.1.1.5
   H2O + 2-Acyl-sn-glycero-3-phosphoglycerol octadec-11-enoyl <=> H+ + Glycerophosphoglycerol + octadecenoate  (cytosol)
   Genes: (PSHAa0373) or (PSHAa0051)

122. Lysophospholipase L1 (2-acylglycerophosphoglycerol, n-C16:1) (periplasm), EC 3.1.1.5
   H2O + 1-Acyl-sn-glycero-3-phosphoglycerol hexadec-9-enoyl <=> H+ + Glycerophosphoglycerol + hexadecenoate  (cytosol)
   Genes: (PSHAa0373) or (PSHAa0051)

123. Lysophospholipase L1 (2-acylglycerophosphoglycerol, n-C18:1) (periplasm), EC 3.1.1.5
   H2O + 1-Acyl-sn-glycero-3-phosphoglycerol octadec-11-enoyl <=> H+ + Glycerophosphoglycerol + octadecenoate  (cytosol)
   Genes: (PSHAa0373) or (PSHAa0051)

124. Lysophospholipase L2 (2-acylglycerophosphoglycerol, n-C12:0), EC 3.1.1.5
   H2O + 2-Acyl-sn-glycero-3-phosphoglycerol dodecanoyl <=> H+ + ddca + Glycerophosphoglycerol  (cytosol)
   Genes: (PSHAa0373) or (PSHAa0051)

125. Phospholipase A2 (phosphatidylethanolamine, n-C12:0) (periplasm), EC 3.1.1.4
   H2O + phosphatidylethanolamine didodecanoyl <=> H+ + ddca + 1-Acyl-sn-glycero-3-phosphoethanolamine dodecanoyl  (cytosol)
   Genes: PSHAa0175

126. Phospholipase A1 (phosphatidate, n-C12:0) (periplasm), EC 3.1.1.32
   H2O + 1,2-didodecanoyl-sn-glycerol 3-phosphate <=> H+ + ddca + 2-dodecanoyl-sn-glycerol 3-phosphate  (cytosol)
   Genes: PSHAa0175

127. Lysophospholipase L2 (2-acylglycerophosphotidate, n-C12:0), EC 3.1.1.5
   H2O + 2-dodecanoyl-sn-glycerol 3-phosphate <=> H+ + Glycerol-3-phosphate + ddca  (cytosol)
   Genes: (PSHAa0373) or (PSHAa0051)

128. glycerol-3-phosphate acyltransferase (C12:0), EC 2.3.1.15
   Glycerol-3-phosphate + Dodecanoyl-ACP => ACP + 1-dodecanoyl-sn-glycerol 3-phosphate  (cytosol)
   Genes: (PSHAa1810 and PSHAa2303) or (PSHAa0142)

129. 1-tetradecanoyl-sn-glycerol 3-phosphate O-acyltransferase (n-C12:0), EC 2.3.1.51
   Dodecanoyl-ACP + 1-dodecanoyl-sn-glycerol 3-phosphate => ACP + 1,2-didodecanoyl-sn-glycerol 3-phosphate  (cytosol)
   Genes: PSHAa2584

130. CDP-diacylglycerol synthetase (n-C12:0), EC 2.7.7.41
   CTP + 1,2-didodecanoyl-sn-glycerol 3-phosphate <=> PPi + CDP-1,2-didodecanoylglycerol  (cytosol)
   Genes: PSHAa2031

131. Phosphatidylserine syntase (n-C12:0), EC 2.7.8.8
   L-Serine + CDP-1,2-didodecanoylglycerol => CMP + H+ + phosphatidylserine didodecanoyl  (cytosol)
   Genes: PSHAa1719

132. Phosphatidylserine decarboxylase (n-C12:0), EC 4.1.1.65
   2 H+ + phosphatidylserine didodecanoyl <=> CO2 + phosphatidylethanolamine didodecanoyl  (cytosol)
   Genes: PSHAa0486

133. Phospholipase A2 (phosphatidate, n-C12:0) (periplasm), EC 3.1.1.4
   H2O + 1,2-didodecanoyl-sn-glycerol 3-phosphate <=> H+ + ddca + 1-dodecanoyl-sn-glycerol 3-phosphate  (cytosol)
   Genes: PSHAa0175

134. Lysophospholipase L2 (2-acylglycerophosphoethanolamine, n-C12:0), EC 3.1.1.5
   H2O + 2-Acyl-sn-glycero-3-phosphoethanolamine dodecanoyl <=> H+ + Glycerophosphoethanolamine + ddca  (cytosol)
   Genes: (PSHAa0373) or (PSHAa0051)